Curated chemical-gene interactions, Comparative Toxicogenomics Database
Organism: Homo sapiens

Effects on cell and tissue processes:
- 3,3',4,5'-tetrahydroxystilbene inhibits the reaction [the compound results in increased hydrogen peroxide biosynthetic process], in Abdominal Fat (PMID 27475863)
- the compound results in increased hydrogen peroxide biosynthetic process, in Abdominal Fat (PMID 27475863)
- Resveratrol inhibits the reaction [the compound results in increased hydrogen peroxide biosynthetic process], in Abdominal Fat (PMID 27475863)

Compound: benzylamine (MeSH C030796)
